MNXR191351: chlorophyll(ide) b reductase

Reaction: NADH (MNXM10) + chlorophyll b (MNXM1108241) + H(+) (MNXM1) = 7(1)-hydroxychlorophyll a (MNXM1107680) + NAD(+) (MNXM8)
Mass and charge balanced.
Compounds:
- NADH (MNXM10; chebi:57945), C21H27N7O14P2, charge -2, SMILES NC(=O)C1=CN([C@@H]2O[C@H](COP(=O)([O-])OP(=O)([O-])OC[C@H]3O[C@@H](N4C=NC5=C4N=CN=C5N)[C@H](O)[C@@H]3O)[C@@H](O)[C@H]2O)C=CC1
- chlorophyll b (MNXM1108241; chebi:61721), C55H69MgN4O6, charge -1, SMILES C=CC1=C(C)C2=CC3=[N+]4C(=C5C6=C(C(=O)[C-]5C(=O)OC)C(C)=C5C=C7C(CC)=C(C=O)C8=[N+]7[Mg-2]4(N2C1=C8)N56)[C@@H](CCC(=O)OC/C=C(\C)CCC[C@H](C)CCC[C@H](C)CCCC(C)C)[C@@H]3C
- H(+) (MNXM1; mnx:PROTON), H, charge 1, SMILES [H+]
- 7(1)-hydroxychlorophyll a (MNXM1107680; chebi:83377), C55H71MgN4O6, charge -1, SMILES C=CC1=C(C)C2=CC3=[N+]4C(=C5C6=C(C(=O)[C-]5C(=O)OC)C(C)=C5C=C7C(CC)=C(CO)C8=[N+]7[Mg-2]4(N2C1=C8)N56)[C@@H](CCC(=O)OC/C=C(\C)CCC[C@H](C)CCC[C@H](C)CCCC(C)C)[C@@H]3C
- NAD(+) (MNXM8; chebi:57540), C21H26N7O14P2, charge -1, SMILES NC(=O)C1=CC=C[N+]([C@@H]2O[C@H](COP(=O)([O-])OP(=O)([O-])OC[C@H]3O[C@@H](N4C=NC5=C4N=CN=C5N)[C@H](O)[C@@H]3O)[C@@H](O)[C@H]2O)=C1
EC numbers: 1.1.1.294 (chlorophyll(ide) b reductase)

The same reaction in each source database:
- Rhea 43488: 7(1)-hydroxychlorophyll a + NAD(+) = chlorophyll b + NADH + H(+)
